Category: Frizzled & Smoothened
Organism: Homo sapiens
Source: HPMR, subclass

Members (10):
FZD10, FZD2, FZD3, FZD4, FZD5, FZD6, FZD7, FZD8, FZD9, SMO